The Regulator of ER Stress and Autophagy TMEM208 (TMEM208) Family (TC 9.B.26)
============================================================

Transporter Classification Database family. Class 9: Incompletely Characterized Transport Systems; subclass 9.B: Putative transport proteins.

TMEM208 family proteins are small protein of about 175 aas and 4 TMSs that appear to play roles in ER stress and autophagy regulation (Zhao et al. 2013). These proteins are constituents of the SRP-independent targeting (SND) Family (TC# 9.A.64) (Aviram et al. 2016). Understanding protein targeting to the endoplasmic reticulum (ER) was expanded by the discovery of multiple pathways that function in parallel to the signal recognition particle (SRP). Guided entry of tail-anchored proteins and SRP independent (SND) systems are two such targeting pathways described in yeast. hSnd2 is the first constituent of the human SND pathway able to support substrate-specific protein targeting to the ER. Similar to its yeast counterpart, hSnd2 is assumed to function as a membrane-bound receptor preferentially targeting precursors carrying C-terminal transmembrane domains. Thus, hSnd2 is part of a complex network of targeting and translocation that is dynamically regulated (Haßdenteufel et al. 2017). ER stress seems to play a role in differentiation of cells of mesenchymal origin (Turishcheva et al. 2022). O-linked N-acetylglucosamine protein modification regulaties autophagy (Zhu et al. 2024).